EC 2.1.1.266: 23S rRNA (adenine(2030)-N(6))-methyltransferase

Reaction catalysed:
- adenosine(2030) in 23S rRNA + S-adenosyl-L-methionine = N(6)-methyladenosine(2030) in 23S rRNA + S-adenosyl-L-homocysteine + H(+)
Other names: m(6)A(2030) methyltransferase
Comments:
- The recombinant RlmJ protein is most active in methylating deproteinized 23S ribosomal subunit, and does not methylate the completely assembled 50S subunits.
Class: Transferases (EC 2.-.-.-) > Transferring one-carbon groups (EC 2.1.-.-) > Methyltransferases (EC 2.1.1.-)
Rhea reactions: adenosine(2030) in 23S rRNA + S-adenosyl-L-methionine = N(6)-methyladenosine(2030) in 23S rRNA + S-adenosyl-L-homocysteine + H(+) (RHEA:43736)

Swiss-Prot proteins (2 in 2 organisms):
- Escherichia coli (strain K12): rlmJ (P37634)
- Haemophilus influenzae (strain ATCC 51907 / DSM 11121 / KW20 / Rd): rlmJ (P31777)
